Exosomal lncRNA DOCK9-AS2 derived from cancer stem cell-like cells activated Wnt/Beta-catenin pathway to aggravate stemness, proliferation, migration, and invasion in papillary thyroid carcinoma
Exosomal lncRNA DOCK9-AS2 derived from cancer stem cell-like cells activated Wnt/β-catenin pathway to aggravate stemness, proliferation, migration, and invasion in papillary thyroid carcinoma. Wencheng Dai, et al. Cell Death Dis. 2020 Sep;11(9):743. PMC7486896, F8

Exosomal lncRNA DOCK9-AS2 derived from PTC-CSCs induced CTNNB1 transcription by interacting with SP1 and sponged miR-1972 to induce CTNNB1 level to activate Wnt/β-catenin and PTC proliferation, migration, invasion, and stemness.

Candidate Homo sapiens genes, from OCR of the figure and alias matching: CTNNB1, SP1, MMP7, MMP2
Candidate Mus musculus genes, from OCR of the figure and alias matching: Ctnnb1, Sp1, Myc, Mmp7, Mmp2
